Curated model of A. baumannii AB5075 (BioModels MODEL2406250009): Synthesis and degradation of ketone bodies
Organism: Acinetobacter baumannii AB5075
3 reactions and 7 genes.
The model assigns no subsystems; reactions are grouped by the KEGG pathway of their KEGG reaction, so a group may be only a fragment of its pathway.

- Acetoacetate + Succinyl-CoA => Acetoacetyl-CoA + Succinate in the cytosol. 3-oxoacid CoA-transferase (Succinyl-CoA: acetoacetate) (EC 2.8.3.5), encoded by ABUW_2097 or (ABUW_2096 and ABUW_2097).
- 2 Acetyl-CoA <=> Acetoacetyl-CoA + CoA in the cytosol. Acetyl-CoA C-acetyltransferase (EC 2.3.1.9), encoded by ABUW_1872 or ABUW_0647 or ABUW_0638 or ABUW_1674 or ABUW_3573.
- Acetoacetyl-CoA + CoA => 2 Acetyl-CoA in the cytosol. 3-ketoacyl-CoA thiolase (EC 2.3.1.9), encoded by ABUW_1674 or ABUW_0647 or ABUW_3573.

Genes: ABUW_1872, ABUW_0647, ABUW_0638, ABUW_1674, ABUW_3573, ABUW_2097, ABUW_2096